Biosynthesis of nisin O in Blautia obeum

Organism: Blautia obeum (NCBI taxon 40520)
Biosynthetic class: ribosomal, RiPP (RiPP type Lanthipeptide)
Locus: KY914474.1
Annotation: completeness unknown, quality questionable.

Compounds
- nisin O

Genes, in cluster order
- nsoF (ASY03206.1; 234 aa, + strand): NsoF. predicted role: transport
- nsoE (ASY03207.1; 239 aa, + strand): NsoE
- nsoG (ASY03208.1; 253 aa, + strand): NsoG
- nsoI (ASY03209.1; 278 aa, + strand): NsoI
- nsoR1 (ASY03210.1; 220 aa, + strand): NsoR1. predicted role: regulatory
- nsoK1 (ASY03211.1; 452 aa, + strand): NsoK1. predicted role: regulatory
- nsoA1 (ASY03212.1; 56 aa, + strand): NsoA1. predicted role: biosynthetic, additional; domains TIGR03731
- nsoA2 (ASY03213.1; 56 aa, + strand): NsoA2. predicted role: biosynthetic, additional; domains TIGR03731
- nsoA3 (ASY03214.1; 56 aa, + strand): NsoA3. predicted role: biosynthetic, additional; domains TIGR03731
- nsoA4 (ASY03215.1; 57 aa, + strand): NsoA4. predicted role: biosynthetic, additional; domains TIGR03731
- nsoR2 (ASY03216.1; 221 aa, + strand): NsoR2. predicted role: regulatory
- nsoK2 (ASY03217.1; 452 aa, + strand): NsoK2. predicted role: regulatory
- nsoB (ASY03218.1; 1019 aa, + strand): NsoB. predicted role: biosynthetic; domains Lant_dehydr_N, Lanthipeptide_LanB_RRE, Lant_dehydr_C
- nsoT (ASY03219.1; 603 aa, + strand): NsoT. predicted role: transport
- nsoC (ASY03220.1; 448 aa, + strand): NsoC. predicted role: biosynthetic; domains LANC_like

References: PMID 28857034